Staphylococcus aureus N315 (BioModels MODEL2007150001): Penicillin and cephalosporin biosynthesis
Organism: Staphylococcus aureus
1 reaction and 1 gene.
The model assigns no subsystems; reactions are grouped by the KEGG pathway of their KEGG reaction, so a group may be only a fragment of its pathway.

reaction | equation | compartment | EC | gene rule | PMID
R06363: Penicillin hydrolase | Penicillin + H2O <-> Penicilloic acid | cytosol | 3.5.2.6 | SAP010 | -